Organism: Psychrobacter cryohalolentis (strain ATCC BAA-1226 / DSM 17306 / VKM B-2378 / K5)

Sub-pathway: L-arginine from L-ornithine and carbamoyl phosphate
Step 1 of 3: Ornithine carbamoyltransferase, gene argF (Pcryo_1461), UniProt Q1QAR3, EC 2.1.3.3
  carbamoyl phosphate + L-ornithine = L-citrulline + phosphate + H(+) [RHEA:19513]
  Location: Cytoplasm
  Evidence for the pathway: by sequence model
Step 2 of 3: Argininosuccinate synthase, gene argG (Pcryo_1864), UniProt Q1Q9L2, EC 6.3.4.5
  L-citrulline + L-aspartate + ATP = 2-(N(omega)-L-arginino)succinate + AMP + diphosphate + H(+) [RHEA:10932]
  Location: Cytoplasm
  Evidence for the pathway: by sequence model
Step 3 of 3: Argininosuccinate lyase, gene argH (Pcryo_0095), UniProt Q1QEM4, EC 4.3.2.1
  2-(N(omega)-L-arginino)succinate = fumarate + L-arginine [RHEA:24020]
  Location: Cytoplasm
  Evidence for the pathway: by sequence model

Sub-pathway: N(2)-acetyl-L-ornithine from L-glutamate
Step 2 of 4: Acetylglutamate kinase, gene argB (Pcryo_0568), UniProt Q1QDA2, EC 2.7.2.8
  N-acetyl-L-glutamate + ATP = N-acetyl-L-glutamyl 5-phosphate + ADP [RHEA:14629]
  Location: Cytoplasm
  Evidence for the pathway: by sequence model
Step 3 of 4: N-acetyl-gamma-glutamyl-phosphate reductase, gene argC (Pcryo_1680), UniProt Q1QA46, EC 1.2.1.38
  N-acetyl-L-glutamate 5-semialdehyde + phosphate + NADP(+) = N-acetyl-L-glutamyl 5-phosphate + NADPH + H(+) [RHEA:21588]
  Location: Cytoplasm
  Function: Catalyzes the NADPH-dependent reduction of N-acetyl-5-glutamyl phosphate to yield N-acetyl-L-glutamate 5-semialdehyde.
  Evidence for the pathway: by sequence model

Pathway: L-arginine biosynthesis (amino-acid biosynthesis) in Psychrobacter cryohalolentis (strain ATCC BAA-1226 / DSM 17306 / VKM B-2378 / K5).
